Organism: Saccharomyces cerevisiae S288C
Source: YHTP2008, clusters from affinity purification and mass spectrometry

Subunits:
- ASK1
- DAD1
- DAD2
- DAD3
- DAM1
- DUO1
- HSK3
- SPC19
- SPC34

Related known complex: Dam1 protein complex; Spindle pole body (SPB); SPB associated proteins

Complex: High-throughput cluster 30